Organism: Homo sapiens
Category: Signaling

Proteins:
5'-nucleotidase (NT5E, P21589)

Compounds and other labels in the diagram:
1-Methylhistidine; Organic halide; tRNA(Ala)

Pathway: Agnieszka Bielska (PW002692)